Caption: Antagonism of the antiviral actions of IFN by viral gene products. Virus-encoded products that antagonize the IFN signaling pathway leading to transcriptional activation of IFN-regulated genes include adenovirus E1A; EBV EBNA2; HHV-8 K9; HPV E6; poxvirus B8R, B18R, and M-T7; SV5 V protein; and SeV C proteins. Virus-encoded RNA and protein products that antagonize the biochemical activity of IFN-induced cellular proteins include adenovirus VA RNA, EBV EBER RNA, HCV NS5a and E2 proteins, HSV γ34.5 and Us11 proteins, influenza virus NS1 protein, and SV40 T-antigen.
Paper: Antiviral Actions of Interferons. Charles E. Samuel. Clin Microbiol Rev. 2001 Oct;14(4):778-809. PMC89003, FIG. 5
Pathway figure: Antagonism of the antiviral actions of IFN by viral gene products
